hsa-miR-1911-5p
Homo sapiens, miRTarBase

Content: experimentally tested microRNA to target interactions; genes are those of the organism named

Weak evidence from HITS-CLIP, PMID 21572407 (1):
GPR50

Weak evidence from HITS-CLIP, PMID 23313552 (3):
- SMC1A (structural maintenance of chromosomes 1A)
- SPPL3 (signal peptide peptidase like 3)
- TM4SF1 (transmembrane 4 L six family member 1)

Weak evidence from HITS-CLIP, PMID 23824327 (7):
- SLC38A9 (solute carrier family 38 member 9)
- SRARP (steroid receptor associated and regulated protein)
- APOB (apolipoprotein B)
- RNF216 (ring finger protein 216)
- AGO2 (argonaute RISC catalytic component 2)
- STAG2 (STAG2 cohesin complex component)
- RPS6KA3 (ribosomal protein S6 kinase A3)

Weak evidence from HITS-CLIP, PMID 27418678 (1):
- SEMA6D (semaphorin 6D)

Weak evidence from PAR-CLIP, PMID 20371350 (1):
- ZNF669 (zinc finger protein 669)

Weak evidence from PAR-CLIP, PMID 21572407 (4):
- TNRC18P2 (trinucleotide repeat containing 18 pseudogene 2)
- ARF1 (ARF GTPase 1)
- MAPK1IP1L (mitogen-activated protein kinase 1 interacting protein 1 like)
- TMEM63A (transmembrane protein 63A)

Weak evidence from PAR-CLIP, PMID 22012620 (3):
- C21orf91 (chromosome 21 open reading frame 91)
- CERT1 (ceramide transporter 1)
- LGSN (lengsin, lens protein with glutamine synthetase domain)

Weak evidence from PAR-CLIP, PMID 22100165 (2):
- TENT5A (terminal nucleotidyltransferase 5A)
- BEST3 (bestrophin 3)

Weak evidence from PAR-CLIP, PMID 23446348 (3):
- BIRC5 (baculoviral IAP repeat containing 5)
- C11orf58 (chromosome 11 open reading frame 58)
- UNG (uracil DNA glycosylase)

Weak evidence from PAR-CLIP, PMID 23592263 (6):
CLIP2 ZBTB34 GRPEL2 CALM2 CHTF8 ZNF8

Weak evidence from PAR-CLIP, PMID 27292025 (2):
- NEK3 (NIMA related kinase 3)
- RPRD1A (regulation of nuclear pre-mRNA domain containing 1A)
